Caption: Example SBGNview graphs: (A) ubiquitin proteasome pathway (PANTHER pathway P00060) and (B) ubiquitin-dependent degradation of Cyclin D1 pathway (Reactome pathway R-HSA-69229) upregulated in breast cancer (GEO GSE16873); (C) both gene data (GEO GSE16873) and compound data (simulated with Pathview) with highlighted nodes and path on the Adrenaline and noradrenaline biosynthesis pathway (PANTHER pathway P00001); (D) Calvin cycle (MetaCrop pathway) downregulated in Arabidopsis pen3 mutants (GEO GSE3220). As in Pathiew, color keys represent the gene or compound expression/abundance levels or changes. In SVG outputs, the URLs below color keys link to SBGN legend cards. We also showcase the highlight functions of SBGNview here. In (A), the ubiquitin cycle in the pathway is highlighted in blue, with ubiquitin marked in red. In (B), different types of reactions are marked by arcs highlighting, blue arcs for consumption and red arcs for production. In (C), Nodes highlighted in red are epinephrine, the shortest path between tyrosine (start node in green) and epinephrine (end node in blue) is highlighted in purple
Paper: SBGNview: towards data analysis, integration and visualization on all pathways. Xiaoxi Dong, et al. Bioinformatics. 2022 Mar 1;38(5):1473-1476. PMC8826166, F1
Pathway figure: SBGNview: towards data analysis, integration and visualization on all pathways
